MNXR103972: RE3570

Reaction: 15-hydroperoxyeicosa-8Z,11Z,13E-trienoate (MNXM1363642) = 15(S)-HETrE (MNXM33401) + H2O (WATER)
Not balanced or not checked.

The same reaction in each source database:
- BiGG RE3570C (RE3570): H2O H2O + 15-hydroxy-(8Z,11Z,13E)-eicosatrienoate = 2 H+ + 15-hydroperoxyeicosa-8Z,11Z,13E-trienoate
- VMH RE3570C: 2 h + 15-hydroperoxyeicosa-8Z,11Z,13E-trienoate => Water + 15(S)-Hydroxyeicosatrienoic acid
